MNXR119964: reaction in the MetaNetX namespace

Reaction: 5,6-dihydro-2-naphthoyl-CoA + a reduced two electron carrier = 5,6,7,8-tetrahydro-2-naphthoyl-CoA + Acceptor
Not balanced or not checked.
Compounds:
- 5,6-dihydro-2-naphthoyl-CoA (MNXM147843; metacycM:CPD-17487), C32H40N7O17P3S, charge -4, SMILES CC(C)(COP(=O)([O-])OP(=O)([O-])OC[C@H]1O[C@@H](N2C=NC3=C2N=CN=C3N)[C@H](O)[C@@H]1OP(=O)([O-])[O-])[C@@H](O)C(=O)NCCC(=O)NCCSC(=O)C1=CC2=C(C=C1)CCC=C2
- a reduced two electron carrier (MNXM36; metacycM:Donor-H2), H4*, charge 0, SMILES [H][*]([H])([H])[H]
- 5,6,7,8-tetrahydro-2-naphthoyl-CoA (MNXM148668; metacycM:CPD-15897), C32H42N7O17P3S, charge -4, SMILES CC(C)(COP(=O)([O-])OP(=O)([O-])OC[C@H]1O[C@@H](N2C=NC3=C2N=CN=C3N)[C@H](O)[C@@H]1OP(=O)([O-])[O-])[C@@H](O)C(=O)NCCC(=O)NCCSC(=O)C1=CC2=C(C=C1)CCCC2
- Acceptor (MNXM8975; keggC:C00028)

The same reaction in each source database:
- MetaCyc RXN-16239: 5,6-dihydro-2-naphthoyl-CoA + a reduced two electron carrier => 5,6,7,8-tetrahydro-2-naphthoyl-CoA + an oxidized electron carrier
- ModelSEED rxn45924: Donor-H2 + 5,6-dihydro-2-naphthoyl-CoA = Acceptor + 5,6,7,8-tetrahydro-2-naphthoayl-coenzyme A
